MNXR136564: N5-carboxyethyl-ornithine synthase

Reaction: L-lysine + pyruvate + NADPH = N6-(L-1-carboxyethyl)-L-lysine + NADP(+) + H2O
Not balanced or not checked.
Compounds:
- L-lysine (MNXM1364268; chebi:32551), C6H15N2O2, charge 1, SMILES [NH3+]CCCC[C@H]([NH3+])C(=O)[O-]
- pyruvate (MNXM23; chebi:15361), C3H3O3, charge -1, SMILES CC(=O)C(=O)[O-]
- NADPH (MNXM738702; chebi:57783), C21H26N7O17P3, charge -4, SMILES NC(=O)C1=CN([C@@H]2O[C@H](COP(=O)([O-])OP(=O)([O-])OC[C@H]3O[C@@H](N4C=NC5=C4N=CN=C5N)[C@H](OP(=O)([O-])[O-])[C@@H]3O)[C@@H](O)[C@H]2O)C=CC1
- N6-(L-1-carboxyethyl)-L-lysine (MNXM19792; seedM:cpd16213)
- NADP(+) (MNXM5; chebi:58349), C21H25N7O17P3, charge -3, SMILES NC(=O)C1=CC=C[N+]([C@@H]2O[C@H](COP(=O)([O-])OP(=O)([O-])OC[C@H]3O[C@@H](N4C=NC5=C4N=CN=C5N)[C@H](OP(=O)([O-])[O-])[C@@H]3O)[C@@H](O)[C@H]2O)=C1
- H2O (WATER; mnx:WATER), H2O, charge 0, SMILES [H]O[H]

The same reaction in each source database:
- ModelSEED rxn11218 (N5-carboxyethyl-ornithine synthase; rll_89): NADPH + Pyruvate + L-Lysine = H2O + NADP + N6-(L-1-carboxyethyl)-L-lysine
